NKX2-5 (NK2 homeobox 5)
Homo sapiens, CollecTRI

Content: signed transcription factor to target gene interactions collected from curated and text-mined resources

Activated targets (15):
- SGCA (sarcoglycan alpha): Pavlidis2021; PMID 25091331
- MYL2 (myosin light chain 2): SIGNOR; PMID 9043061
- LYL1 (LYL1 basic helix-loop-helix family member): SIGNOR, TRRUST; PMID 19608273
- NPPA (natriuretic peptide A): ExTRI, NTNU curated; PMID 10075728, 11042197, 11555635, 12023302, 12392994, 12408979, 12692125, 14573514, 14757752, 15158141, 15542826, 15972800 and 11 more
- ID2 (inhibitor of DNA binding 2): ExTRI, GEREDB; PMID 17559079
- MOV10L1 (Mov10 like RNA helicase 1): ExTRI, NTNU curated; PMID 12754203, 15972800
- ACTC1 (actin alpha cardiac muscle 1): GOA; PMID 8900537
- GJA5 (gap junction protein alpha 5): ExTRI, GOA; PMID 15158141, 15537493, 15649947
- ADORA1 (adenosine A1 receptor): ExTRI, GEREDB, NTNU curated; PMID 10318839
- ANKRD1 (ankyrin repeat domain 1): ExTRI, SIGNOR; PMID 10477291, 9043061
- NOS3 (nitric oxide synthase 3): GOA; PMID 29325903
- TBX5 (T-box transcription factor 5): ExTRI, GEREDB, SIGNOR, TRRUST; PMID 15095414, 15653675, 19586889
- WT1 (WT1 transcription factor): GEREDB; PMID 18722343
- GATA4 (GATA binding protein 4): GEREDB, SIGNOR, TRRUST; PMID 15653675, 16137232, 19479054
- DIO2 (iodothyronine deiodinase 2): ExTRI, GEREDB; PMID 12775767

Repressed targets (5):
- E2F1 (E2F transcription factor 1): GEREDB; PMID 19148830
- CTNNB1 (catenin beta 1): SIGNOR, TRRUST; PMID 19479054
- DACT3 (dishevelled binding antagonist of beta catenin 3): TRRUST; PMID 19479054
- DACT2 (dishevelled binding antagonist of beta catenin 2): TRRUST; PMID 19479054
- DACT1 (dishevelled binding antagonist of beta catenin 1): TRRUST; PMID 19479054

Targets with no sign in the literature, counted as activated by default (54):
- ACOT11 (acyl-CoA thioesterase 11): ExTRI; PMID 10318839
- ACTA2 (actin alpha 2, smooth muscle): ExTRI; PMID 19395679
- ACTG2 (actin gamma 2, smooth muscle): ExTRI; PMID 16814806
- ANK2 (ankyrin 2): GEREDB; PMID 10477291
- ANKRD2 (ankyrin repeat domain 2): ExTRI; PMID 22016770
- AR (androgen receptor): ExTRI; PMID 10318839
- BMP10 (bone morphogenetic protein 10): ExTRI; PMID 22996691
- BMP2 (bone morphogenetic protein 2): ExTRI; PMID 24866243
- C2 (complement C2): ExTRI; PMID 19586889
- CALCA (calcitonin related polypeptide alpha): NTNU curated; PMID 11983708
- CALR (calreticulin): ExTRI; PMID 11106640
- DHX9 (DExH-box helicase 9): ExTRI; PMID 12754203, 15972800
- DKK1 (dickkopf Wnt signaling pathway inhibitor 1): ExTRI; PMID 20559569
- EP300 (EP300 lysine acetyltransferase): ExTRI; PMID 21034749
- ETV2 (ETS variant transcription factor 2): ExTRI, NTNU curated; PMID 19129488, 24984259
- FGF10 (fibroblast growth factor 10): ExTRI; PMID 23093675
- FGFR1 (fibroblast growth factor receptor 1): ExTRI; PMID 21379568
- GJA1 (gap junction protein alpha 1): ExTRI; PMID 14644504
- HCN4 (hyperpolarization activated cyclic nucleotide gated potassium channel 4): ExTRI; PMID 23284745
- HFE (homeostatic iron regulator): ExTRI; PMID 17927564
- JARID2 (jumonji and AT-rich interaction domain containing 2): ExTRI; PMID 20549724
- KAT2A (lysine acetyltransferase 2A): ExTRI; PMID 20835911
- KDR (kinase insert domain receptor): ExTRI; PMID 23284745
- LRRC10 (leucine rich repeat containing 10): ExTRI; PMID 23751912
- ME3 (malic enzyme 3): ExTRI; PMID 21379568
- MECOM (MDS1 and EVI1 complex locus): ExTRI; PMID 18765291
- MEF2C (myocyte enhancer factor 2C): SIGNOR, TRRUST; PMID 21261500
- MEF2D (myocyte enhancer factor 2D): ExTRI; PMID 21971046
- MYH16 (myosin heavy chain 16): ExTRI; PMID 20559569
- MYH6 (myosin heavy chain 6): ExTRI; PMID 23284745
- MYH7 (myosin heavy chain 7): ExTRI; PMID 11555635, 20559569
- MYLK3 (myosin light chain kinase 3): GEREDB; PMID 18202317
- MYOCD (myocardin): ExTRI, NTNU curated; PMID 14645532, 15169892, 21402709, 24133205
- NF1 (neurofibromin 1): ExTRI; PMID 12234688
- NKX2-5 (NK2 homeobox 5): ExTRI; PMID 18851995, 20713518, 21677783
- NOTCH1 (notch receptor 1): ExTRI; PMID 18832173
- NPPB (natriuretic peptide B): ExTRI, SIGNOR, TRRUST; PMID 15837525
- NPR1 (natriuretic peptide receptor 1): ExTRI; PMID 12095686
- NR2F1 (nuclear receptor subfamily 2 group F member 1): ExTRI; PMID 18765291
- PITX2 (paired like homeodomain 2): ExTRI, GEREDB; PMID 16556915
- PKD1 (polycystin 1, transient receptor potential channel interacting): ExTRI; PMID 21971046
- PLOD1 (procollagen-lysine,2-oxoglutarate 5-dioxygenase 1): ExTRI, GEREDB; PMID 12692125, 19681163
- PPP1R12A (protein phosphatase 1 regulatory subunit 12A): ExTRI; PMID 23168335
- PRKD3 (protein kinase D3): ExTRI; PMID 21971046
- RHOC (ras homolog family member C): ExTRI; PMID 19586889
- RSPO3 (R-spondin 3): ExTRI; PMID 25053429
- SCGB1A1 (secretoglobin family 1A member 1): ExTRI; PMID 8628271
- SIRT1 (sirtuin 1): ExTRI; PMID 23744058
- SLC47A1 (solute carrier family 47 member 1): ExTRI; PMID 23558289
- SLC5A5 (solute carrier family 5 member 5): ExTRI; PMID 15340050
- SLC8A1 (solute carrier family 8 member A1): ExTRI, NTNU curated; PMID 19638401
- TBX6 (T-box transcription factor 6): ExTRI; PMID 17584735
- TLL1 (tolloid like 1): ExTRI; PMID 19366374
- TPO (thyroid peroxidase): ExTRI; PMID 21450989
